Kinetic measurements of one enzymatic reaction
Papaver somniferum: (13S,14R)-1,13-dihydroxy-N-methylcanadine 13-O-acetyltransferase (EC 2.3.1.285), AT1 (I3PLR4). Source: Acetylation serves as a protective group in noscapine biosynthesis in opium poppy (PMID 25485687).
  - forward direction; tissue stem

Reaction: Acetyl-CoA + 1,13-Dihydroxy-N-methylcanadine <-> Coenzyme A + 1-Hydroxy-13-O-acetyl-N-methylcanadine (SABIO-RK)